EC 4.2.1.155: (methylthio)acryloyl-CoA hydratase (BRENDA)
Reaction: 3-(methylthio)acryloyl-CoA + 2 H2O = acetaldehyde + methanethiol + CoA + CO2
Class: Lyases > Carbon-oxygen lyases > Hydro-lyases
Synonyms: DmdD, MTA-CoA hydratase, SPO3805
MetaCyc pathways: methylthiopropanoate degradation I (cleavage)
KEGG pathways: Chloroalkane and chloroalkene degradation; Microbial metabolism in diverse environments

Protein:
- dmdD (Q5LLW6); Ruegeria pomeroyi, Ruegeria pomeroyi DSM 15171 [Reisch 2011, Tan 2013]

Reaction and mechanism:
- 3-(methylsulfanyl)acryloyl-CoA + 2 H2O = acetaldehyde + methanethiol + CoA + CO2 (overall reaction); Ruegeria pomeroyi [Tan 2013]
- 3-(methylsulfanyl)acryloyl-CoA + H2O = 3-hydroxy-3-(methylsulfanyl)propanoyl-CoA ((1a)); Ruegeria pomeroyi [Tan 2013]
- 3-hydroxy-3-(methylsulfanyl)propanoyl-CoA = 3-oxopropanoyl-CoA + methanethiol ((1b)); Ruegeria pomeroyi [Tan 2013]
- 3-oxopropanoate = acetaldehyde + CO2 ((1d)); Ruegeria pomeroyi [Tan 2013]
- 3-oxopropanoyl-CoA + H2O = 3-oxopropanoate + CoA ((1c)); Ruegeria pomeroyi [Tan 2013]

Natural substrates and products:
- 3-(methylthio)acryloyl-CoA + 2 H2O -> acetaldehyde + methanethiol + CoA + CO2 (the enzyme involved in the degradation of 3-(dimethylsulfonio)propanoate, an osmolyte produced by marine phytoplankton); Ruegeria pomeroyi, Ruegeria pomeroyi DSM 15171 [Reisch 2011, Tan 2013]

Substrates and products:
- 3-(methylthio)acryloyl-CoA + 2 H2O -> acetaldehyde + methanethiol + CoA + CO2 (3-(methylthio)acryloyl-CoA i.e. 3-(methylthio)prop-2-enoyl-CoA); Ruegeria pomeroyi, Ruegeria pomeroyi DSM 15171 [Reisch 2011]
- 3-(methylthio)acryloyl-CoA + 2 H2O -> acetaldehyde + methanethiol + CoA + CO2 (3-(methylthio)acryloyl-CoA i.e. 3-(methylthio)prop-2-enoyl-CoA. 3-Methylmercaptopropionate-CoA cannot be hydrated and is only hydrolyzed slowly by the enzyme. Replacement of the sulfur atom in 3-(methylthio)acryloyl-CoA with a methylene group abolishes hydrolysis); Ruegeria pomeroyi, Ruegeria pomeroyi DSM 15171 [Tan 2013]

Function:
- malfunction (a dmdD (SPO3805::tet) mutant fails to grow with 3-methylmercaptopropionate, and growth on dimethylsulphoniopropionate is severely inhibited); Ruegeria pomeroyi [Reisch 2011]
- metabolism (the enzyme is involved in the degradation of 3-(dimethylsulfonio)propanoate, an osmolyte produced by marine phytoplankton. The transcript for dmdD increases during growth on methylmercaptopropionate or dimethylsulphoniopropionate); Ruegeria pomeroyi [Reisch 2011]

Variants:
- E121A (crystal structures of the E121A mutant in complex with methylthioacryloyl-CoA and 3-methylmercaptopropionate-CoA at 1.8 A resolution); Ruegeria pomeroyi [Tan 2013]

Subunits:
- hexamer (composed of a dimer of trimers where the three monomers of each trimer are related by a crystallographic 3-fold axis); Ruegeria pomeroyi [Tan 2013]

Crystal structure:
- crystals of the wild-type enzyme and the E121A mutant enzyme are grown at 20°C by the hanging-drop vapor diffusion method. Crystal structure of the free enzyme at 1.5 A resolution, structures of the E121A mutant in complex with methylthioacryloyl-CoA and 3-methylmercaptopropionate-CoA at 1.8 A resolution; Ruegeria pomeroyi [Tan 2013]

Cloning:
- the recombinant protein, with a C-terminal hexahistidine tag, was over-expressed in E. coli BL21 (DE3) Star cells; Ruegeria pomeroyi [Tan 2013]

Names used:
- DmdD; Ruegeria pomeroyi [Tan 2013]
- MTA-CoA hydratase; Ruegeria pomeroyi [Reisch 2011]
- SPO3805 (locus name); Ruegeria pomeroyi [Reisch 2011]

References:
[Reisch 2011] Reisch, C.R.; Stoudemayer, M.J.; Varaljay, V.A.; Amster, I.J.; Moran, M.A.; Whitman, W.B. Novel pathway for assimilation of dimethylsulphoniopropionate widespread in marine bacteria (2011), Nature, 473, 208-211.
[Tan 2013] Tan, D.; Crabb, W.M.; Whitman, W.B.; Tong, L. Crystal structure of DmdD, a crotonase superfamily enzyme that catalyzes the hydration and hydrolysis of methylthioacryloyl-CoA (2013), PLoS One, 8, e63870.